MNXR96030: R group artificial flux

Reaction: 2 (9Z,12Z,15Z,18Z)-tetracosatetraenoyl-CoA [side 1] + 4 FADH2 [side 2] + CoA [side 2] + 4 NADPH [side 2] = 4 FAD [side 2] + 3 R group 5 Coenzyme A [side 1] + 4 NADP(+) [side 2]
Not balanced or not checked. Transport between compartments.
Compounds:
- (9Z,12Z,15Z,18Z)-tetracosatetraenoyl-CoA (MNXM1104014; chebi:74087), C45H70N7O17P3S, charge -4, SMILES CCCCC/C=C\C/C=C\C/C=C\C/C=C\CCCCCCCC(=O)SCCNC(=O)CCNC(=O)[C@H](O)C(C)(C)COP(=O)([O-])OP(=O)([O-])OC[C@H]1O[C@@H](N2C=NC3=C2N=CN=C3N)[C@H](O)[C@@H]1OP(=O)([O-])[O-]
- FADH2 (MNXM1105762; chebi:58307), C27H33N9O15P2, charge -2, SMILES CC1=CC2=C(C=C1C)N(C[C@H](O)[C@H](O)[C@H](O)COP(=O)([O-])OP(=O)([O-])OC[C@H]1O[C@@H](N3C=NC4=C3N=CN=C4N)[C@H](O)[C@@H]1O)C1=C(N2)C(=O)NC(=O)N1
- CoA (MNXM727276; chebi:57287), C21H32N7O16P3S, charge -4, SMILES CC(C)(COP(=O)([O-])OP(=O)([O-])OC[C@H]1O[C@@H](N2C=NC3=C2N=CN=C3N)[C@H](O)[C@@H]1OP(=O)([O-])[O-])[C@@H](O)C(=O)NCCC(=O)NCCS
- NADPH (MNXM738702; chebi:57783), C21H26N7O17P3, charge -4, SMILES NC(=O)C1=CN([C@@H]2O[C@H](COP(=O)([O-])OP(=O)([O-])OC[C@H]3O[C@@H](N4C=NC5=C4N=CN=C5N)[C@H](OP(=O)([O-])[O-])[C@@H]3O)[C@@H](O)[C@H]2O)C=CC1
- FAD (MNXM1364149; chebi:57692), C27H33N9O15P2, charge 0, SMILES CC1=CC2=C(C=C1C)N(C[C@H](O)[C@H](O)[C@H](O)COP(=O)(O)OP(=O)(O)OC[C@H]1O[C@@H](N3C=NC4=C3N=CN=C4N)[C@H](O)[C@@H]1O)C1=NC(=O)NC(=O)C1=N2
- R group 5 Coenzyme A (MNXM162709; biggM:R5coa_cho)
- NADP(+) (MNXM5; chebi:58349), C21H25N7O17P3, charge -3, SMILES NC(=O)C1=CC=C[N+]([C@@H]2O[C@H](COP(=O)([O-])OP(=O)([O-])OC[C@H]3O[C@@H](N4C=NC5=C4N=CN=C5N)[C@H](OP(=O)([O-])[O-])[C@@H]3O)[C@@H](O)[C@H]2O)=C1

The same reaction in each source database:
- BiGG ARTFR56_cho (R group artificial flux): 2 Flavin adenine dinucleotide oxidized [mitochondrion] + 2 Nicotinamide adenine dinucleotide phosphate [mitochondrion] + 1.5 R group 5 Coenzyme A [cytosol] = 0.5 Coenzyme A [mitochondrion] + 2 Flavin adenine dinucleotide reduced [mitochondrion] + 2 H+ [mitochondrion] + 2 Nicotinamide adenine dinucleotide phosphate - reduced [mitochondrion] + Tetracosatetraenoyl coenzyme A [cytosol]
